Pathway: xanthosine degradation
Organism: Escherichia coli (strain K12)

Class: Purine metabolism

Member: Purine nucleoside phosphorylase 2, gene xapA (b2407), UniProt P45563, EC 2.4.2.1
  a purine D-ribonucleoside + phosphate = a purine nucleobase + alpha-D-ribose 1-phosphate [RHEA:19805] PMID:10400599, PMID:15808857, PMID:17151449, PMID:3042752, PMID:7007809, PMID:7559336
  Regulation: Rapidly inactivated by p-chloromercuriphenylsulfonic acid (p-CMB). Dithiothreitol incubation restores the activity.
